Pathway: pentose phosphate pathway
Organism: Prochlorococcus marinus (strain MIT 9313)

Class: Carbohydrate degradation

Sub-pathway: D-ribose 5-phosphate from D-ribulose 5-phosphate (non-oxidative stage)
Step 1 of 1: Ribose-5-phosphate isomerase A, gene rpiA (PMT_1511), UniProt Q7V5N8, EC 5.3.1.6
  aldehydo-D-ribose 5-phosphate = D-ribulose 5-phosphate [RHEA:14657]
  Evidence for the pathway: by sequence model

Sub-pathway: D-glyceraldehyde 3-phosphate and beta-D-fructose 6-phosphate from D-ribose 5-phosphate and D-xylulose 5-phosphate (non-oxidative stage)
Step 2 of 3: Transaldolase, gene tal (PMT_1248), UniProt Q7V6B8, EC 2.2.1.2
  D-sedoheptulose 7-phosphate + D-glyceraldehyde 3-phosphate = D-erythrose 4-phosphate + beta-D-fructose 6-phosphate [RHEA:17053]
  Location: Cytoplasm
  Evidence for the pathway: by sequence model
